Pathway figure: KEGG pathway for colorectal cancer
Paper: Phenylpyrazalopyrimidines as Tyrosine Kinase Inhibitors: Synthesis, Antiproliferative Activity, and Molecular Simulations. Bhupender S. Chhikara, et al. Molecules. 2020 May;25(9):2135. PMC7249037, F6
Text mining of the figure suggests these Homo sapiens genes: APC, SMAD4, ACF, BAD, JUN, CASP9, CASP3, HLA-DRB1, DCC, SMAD3, BAX, POLK, EGFR, MTOR, AREG

Caption: The KEGG pathway for colorectal cancer.
